Influence of ionizing radiation and cell density on the kinetics of autocrine destruction and intercellular induction of apoptosis in precancerous cells
Influence of ionizing radiation and cell density on the kinetics of autocrine destruction and intercellular induction of apoptosis in precancerous cells. Abdelrazek B. Abdelrazzak, et al. Sci Rep. 2022;12:7150. PMC9065116, F1

The mechanisms of AD and IIA. The mechanisms of apoptosis induction in 208Fsrc3 transformed cells by (a) autocrine destruction AD, (b) Intercellular induction of apoptosis IIA and (c) Radiation-induced intercellular induction of apoptosis. In the absence of non-transformed 208F cells, 208Fsrc3 transformed cells at sufficient densities undergo autocrine destruction through POD/HOCl pathway. In the presence of non-transformed 208F cells, 208Fsrc3 transformed cells experience additional apoptosis signaling through the NO·/ONOO−pathway. Irradiation of non-transformed 208F cells stimulates the intercellular POD/HOCl apoptosis pathway between irradiated non-transformed and transformed cells, in addition to augmenting the pre-existing NO·/ONOO−pathway, resulting in an overall enhancement in apoptosis induction in transformed 208Fsrc3 cells.
